Organism: Homo sapiens
Source: PhosphoSitePlus regulatory sites

Modified sites with a known effect (1):
- K140 ubiquitylation: PLKLYLQkFREAMKG | function: molecular association, regulation; ubiquitination; methylation | process: transcription, induced | other binding: DNA (induced) | PMID 23332751

Protein: NFYB (nuclear transcription factor Y subunit beta)
Protein type: DNA-binding; Transcription factor
UniProt: P25208
